Pathway figure: 1,25(OH)2D3 exerts neuroprotective effects via GDNF
Paper: The relationships of vitamin D, vitamin D receptor gene polymorphisms, and vitamin D supplementation with Parkinson’s disease. Lingling Lv, et al. Transl Neurodegener. 2020;9:34. PMC7460797, F2
Possible Homo sapiens genes, matched automatically to the figure's text: VDR, RET, GDNF, GFRA1, GFRAL, CAT

Caption: 1,25(OH)2D3 exerts neuroprotective effects via GDNF. CAT, catalase; C-Ret, proto-oncogene tyrosine-protein kinase receptor Ret; DA, dopaminergic; GFR α1, GDNF family receptor alpha 1; GPx, glutathione peroxidase; MAPK pathway, p42/p44 mitogen-activated protein kinase pathway; PLC-γ pathway, phospholipase Cγ pathway; PI3K pathway, phosphoinositide 3-kinase pathway; ROS, reactive oxygen species; RXR, retinoid X receptor; SOD, superoxide dismutase; VDR, vitamin D receptor; VDREs, vitamin D response elements. The arrows indicate signaling components that are either enhanced (red arrows) or reduced (green arrows)
